oligogalacturonide transport system substrate-binding protein
KEGG ortholog K10192
Symbol: togB

Pathways:
* ABC transporters (map02010)

Functional classification:
* KEGG Orthology (KO) > Brite Hierarchies > Protein families: signaling and cellular processes > Transporters
* Transporters > ABC transporters, prokaryotic type > Saccharide, polyol, and lipid transporters > Oligogalacturonide transporter

Cross-references:
* COG: COG1653
* TC: 3.A.1.1.11

References:
* Schneider E. ABC transporters catalyzing carbohydrate uptake. Res Microbiol 152:303-10 (2001) doi:10.1016/S0923-2508(01)01201-3
* Hugouvieux-Cotte-Pattat N and Reverchon S. Two transporters, TogT and TogMNAB, are responsible for oligogalacturonide uptake in Erwinia chrysanthemi 3937. Mol Microbiol 41:1125-32 (2001) doi:10.1046/j.1365-2958.2001.02565.x
